egfl6 (ZFIN:ZDB-GENE-040718-157)
GO-CAM causal activity model. Organism: Danio rerio.

Annotated activities:
- egfl6 acts causally upstream of or within positive regulation of sprouting angiogenesis [genetic interaction: PMID 27780917]
- egfl6 acts causally upstream of or within regulation of Notch signaling pathway [mutant phenotype: PMID 25952972]
- egfl6 acts causally upstream of or within notochord development [mutant phenotype: PMID 25952972]